Organism: Mus musculus
Assembly: Heterotrimer.

Components:
- Col8a2 (Collagen alpha-2(VIII) chain, UniProt P25318), 1 copy
- Col8a1 (Collagen alpha-1(VIII) chain, UniProt Q00780), 2 copies

Evidence: biological system reconstruction evidence based on inference from background scientific knowledge used in manual assertion (ECO:0005547)
References: PMID 17876790, PMID 1916105, PMID 29853175

Complex: Collagen type VIII trimer variant I
Complex Portal accession: CPX-2967
Also called: Type VIII collagen variant I

Type VIII collagens are the major component of the basement membrane of the corneal endothelium (Descemet's membranes).

Properties: Triple-helices consisting of about 1000 amino acids per chain forming a coiled coil structure. Each polypeptide forms a left-handed helix in which every third residue, glycine, comes into the centre of the superhelix. This is a non-fibrillar collagen which forms hexagonal lattice sheets.

Gene Ontology: extracellular matrix structural constituent (GO:0005201); basement membrane assembly (GO:0070831); collagen type VIII trimer (GO:0005591)